A glycan

Properties
- Mass: 1239.1 (Ser/Thr)
- Composition: (Gal)1 (GalNAc)1 (Neu5Ac)3 (Ser/Thr)1

This glycan is (Gal)1 (GalNAc)1 (Neu5Ac)3 (Ser/Thr)1.
KEGG glycan G12262

Cross-references
- CCSD
- GlyTouCan: G76200OU
- JCGGDB: JCGG-STR006731
